XylR regulon
Leuconostoc mesenteroides subsp. mesenteroides ATCC 8293, RegPrecise 3

Biological process: Xylose utilization
Effector: Xylose
Regulator family: ROK
Regulator locus tag: LEUM_0129
Regulog: XylR - Lactobacillaceae
Regulator type: Transcription factor
Regulation mode: repressor
Size: 3 genes in 2 operons
Method: comparative genomics reconstruction; positions are relative to the first gene's start codon

Regulated operons:
Operon xylA-xylB
  Site: GTTGGTTGGTGTAACCAACTATG at -59 (score 5.8)
  xylA (LEUM_0130): Xylose isomerase (EC 5.3.1.5)
  xylB (LEUM_0131): Xylulose kinase (EC 2.7.1.17)
Operon xylT
  Sites: GTTAGTTGGTTGCGTAAATAAAC at -87 (score 5.6); GTTGGTTGCGTAAATAAACTAAC at -83 (score 5.7)
  xylT (LEUM_0128): D-xylose proton-symporter XylT
